Pathway: lipoprotein biosynthesis (diacylglyceryl transfer)
Organism: Porphyromonas gingivalis (strain ATCC BAA-308 / W83)

Class: Protein modification

Member: Phosphatidylglycerol--prolipoprotein diacylglyceryl transferase, gene lgt (PG_0805), UniProt Q7MW41, EC 2.5.1.145
  L-cysteinyl-[prolipoprotein] + a 1,2-diacyl-sn-glycero-3-phospho-(1'-sn-glycerol) = an S-1,2-diacyl-sn-glyceryl-L-cysteinyl-[prolipoprotein] + sn-glycerol 1-phosphate + H(+) [RHEA:56712]
  Location: Cell inner membrane; Multi-pass membrane protein
  Function: Catalyzes the transfer of the diacylglyceryl group from phosphatidylglycerol to the sulfhydryl group of the N-terminal cysteine of a prolipoprotein, the first step in the formation of mature lipoproteins.
  Evidence for the pathway: by sequence model
